# DVU2644 regulon

Organism: Desulfovibrio desulfuricans subsp. desulfuricans str. ATCC 27774
Source: RegPrecise 3
Regulator type: Transcription factor
Size: 2 genes in 1 operons
Method: comparative genomics reconstruction; positions are relative to the first gene's start codon

Regulated operons:
Operon Ddes_0339-Ddes_0340
  Site: CAAATGTTGACATTTA at -137 (score 5.2)
  Ddes_0339: 1-aminocyclopropane-1-carboxylate deaminase
  Ddes_0340: Na+/H+ antiporter family protein

Biological process: Amino acid metabolism
Regulator family: GntR/Others
Regulator locus tag: Ddes_0341
Regulog: DVU2644 - Desulfovibrionales
